Ligand: Ethacrynic acid
Organism: Homo sapiens

Receptors in cell-cell communication lists:
ATP1A1 (Sodium/potassium-transporting ATPase subunit alpha-1): listed by MetaLinksDB; metabolite inhibition; score 800
SLC12A1 (Solute carrier family 12 member 1): listed by MetaLinksDB; metabolite inhibition; score 852